TSTD2 (Homo sapiens): relations recorded in Comparative Toxicogenomics Database
Gene-to-gene relations here were derived automatically, often by joining two papers through a shared chemical. They need not mean that one gene acts on the other.

TSTD2 has its expression controlled by INS [PMID 28628672].
TSTD2 is affected by 3-isobutyl-1-methyl-7H-xanthine [PMID 28628672]; 4,4'-sulfonyldiphenol [PMID 28628672]; N(alpha)-methyl-L-tryptophan [PMID 31054353]; Resveratrol [PMID 23557933]; acrolein [PMID 32699268]; aflatoxin B1 [PMID 27153756]; all-trans-retinoic acid [PMID 33167477]; alpha-pinene [PMID 32699268]; benzo[a]pyrene [PMID 27901495]; cyclosporin A [PMID 20106945, 25562108]; dexamethasone [PMID 28628672]; doxorubicin [PMID 29803840]; indometacin [PMID 28628672]; ozone [PMID 32699268]; paracetamol [PMID 21420995]; perfluorononanoic acid [PMID 25812627]; perfluorooctanoic acid [PMID 25812627]; sodium arsenite [PMID 28595984, 29301061, 34032870]; sunitinib [PMID 31533062]; tebuconazole [PMID 30458266]; valproic acid [PMID 25979313, 28001369]; volatile organic compound [PMID 32699268].